EC 4.2.3.B31: manool synthase (BRENDA)
Reaction: (+)-copalyl diphosphate + H2O = manool + diphosphate
Class: Lyases > Carbon-oxygen lyases > Acting on phosphates
Synonyms: Rv3378c
MetaCyc pathways: labdenediol and sclareol biosynthesis

Protein in Mycobacterium tuberculosis: Rv3378c (P9WJ61) (putative) [Hoshino 2011]
Reaction and mechanism in Mycobacterium tuberculosis: (+)-copalyl diphosphate + H2O = manool + diphosphate (products of Mycobacterium tuberculosis gene product Rv3378c are 40% (+)-copalool, 12% manool, 15% 13-epi-manool. Enzyme catalyzes the removal reaction of the diphosphate moiety, followed by addition of water to the generated cation) [Hoshino 2011]
Substrates and products in Mycobacterium tuberculosis: (+)-copalyl diphosphate + H2O -> manool + diphosphate (product: products of Mycobacterium tuberculosis gene product Rv3378c are 40% (+)-copalool, 12% manool, 15% 13-epi-manool) [Hoshino 2011]
Metals and ions in Mycobacterium tuberculosis: Mg2+ (essentially required) [Hoshino 2011]
pH optimum in Mycobacterium tuberculosis: 7 [Hoshino 2011]
pH range in Mycobacterium tuberculosis: 5.5-9 [Hoshino 2011]
Temperature optimum in Mycobacterium tuberculosis: 45 °C [Hoshino 2011]
Cloning in Mycobacterium tuberculosis: expression in Escherichia coli [Hoshino 2011]
Names used in Mycobacterium tuberculosis: Rv3378c [Hoshino 2011]

Protein in Salvia sclarea: SCS (K4HYB0) (c.f. EC 4.2.3.141) [Caniard 2012]
Substrates and products in Salvia sclarea: (9S,10S)-copalyl diphosphate + H2O -> manool + diphosphate [Caniard 2012]; labda-13-en-8-ol diphosphate + H2O -> sclareol + diphosphate [Caniard 2012]; no substrate: geranylgeranyl diphosphate [Caniard 2012]
Localisation in Salvia sclarea: chloroplast [Caniard 2012]
Subunits in Salvia sclarea: x * 61000, SDS-PAGE [Caniard 2012]
Molecular weight in Salvia sclarea: 61000 Da (x * 61000, SDS-PAGE) [Caniard 2012]
Cloning in Salvia sclarea: expression in Escherichia coli and Saccharomyces cerevisiae [Caniard 2012]
Application in Salvia sclarea: synthesis (synthesis of sclareol by co-expression of producing labda-13-en-8-ol diphosphate as major product and manool synthase in Saccharomyces cerevisiae) [Caniard 2012]

Protein in Mycobacterium tuberculosis H37Rv: Rv3378c (P9WJ61) (putative) [Hoshino 2011]
Substrates and products in Mycobacterium tuberculosis H37Rv: (+)-copalyl diphosphate + H2O -> manool + diphosphate (product: products of Mycobacterium tuberculosis gene product Rv3378c are 40% (+)-copalool, 12% manool, 15% 13-epi-manool) [Hoshino 2011]

References:
[Hoshino 2011] Hoshino, T.; Nakano, C.; Ootsuka, T.; Shinohara, Y.; Hara, T. Substrate specificity of Rv3378c, an enzyme from Mycobacterium tuberculosis, and the inhibitory activity of the bicyclic diterpenoids against macrophage phagocytosis (2011), Org. Biomol. Chem., 9, 2156-2165.
[Caniard 2012] Caniard, A.; Zerbe, P.; Legrand, S.; Cohade, A.; Valot, N.; Magnard, J.L.; Bohlmann, J.; Legendre, L. Discovery and functional characterization of two diterpene synthases for sclareol biosynthesis in Salvia sclarea (L.) and their relevance for perfume manufacture (2012), BMC Plant Biol., 12, 119.